CD40 signalling
Organism: Homo sapiens
Source: CellChatDB v2

Ligand -> receptor pairs (+ joins subunits):
- CD40LG -> ITGA2B+ITGB3 (secreted signaling; PMID 28676852)
- CD40LG -> ITGA5+ITGB1 (secreted signaling; PMID 28676852)
- CD40LG -> ITGAM+ITGB2 (secreted signaling; PMID 28676852)
- CD40LG -> CD40 (cell-cell contact; KEGG: hsa04514)

Ligand-side genes: CD40LG (CD40 ligand)
Receptor genes: CD40 (Tumor necrosis factor receptor superfamily member 5); ITGA2B (Integrin alpha-IIb); ITGA5 (Integrin alpha-5); ITGAM (Integrin alpha-M); ITGB1 (Integrin beta-1); ITGB2 (Integrin beta-2); ITGB3 (Integrin beta-3)